ercc8 (ZFIN:ZDB-GENE-041010-60)
Organism: Danio rerio
Type: Gene Ontology causal activity model

Annotated activities:
- ercc8 acts causally upstream of or within response to UV [mutant phenotype: PMID 31546172]